EC 1.14.13.8: flavin-containing monooxygenase (BRENDA) (part 8 of 14)

kcat:
- 0.0012 s-1 for clomiphene (recombinant wild-type enzyme, pH 7.4, 37°C); Homo sapiens [Catucci 2018]
- 0.0017 s-1 for clomiphene (pH and temperature not specified in the publication); Homo sapiens [Catucci 2017]
- 0.003 s-1 for Benzydamine (recombinant His-tagged full-length mutant E308G, pH 7.4, 37°C); Homo sapiens [Bortolussi 2021]
- 0.003 s-1 for sulindac (recombinant mutant N61K, pH 8.5); Homo sapiens [Koukouritaki 2007]
- 0.004 s-1 for Methimazole (recombinant mutant N61K, pH 8.5); Homo sapiens [Koukouritaki 2007]
- 0.0042 s-1 for clomiphene (recombinant mutant E308G, pH 7.4, 37°C); Homo sapiens [Catucci 2018]
- 0.0042 s-1 for sulindac sulfide (recombinant His-tagged full-length mutant E158K, pH 7.4, 37°C); Homo sapiens [Bortolussi 2021]
- 0.005 s-1 for clomiphene (recombinant mutant V257M, pH 7.4, 37°C); Homo sapiens [Catucci 2018]
- 0.0062 s-1 for sulindac sulfide (recombinant His-tagged full-length mutant E308G, pH 7.4, 37°C); Homo sapiens [Bortolussi 2021]
- 0.0062 s-1 for tamoxifen (recombinant His-tagged full-length mutant E308G, pH 7.4, 37°C); Homo sapiens [Bortolussi 2021]
- 0.0063 s-1 for tamoxifen (recombinant mutant E308G, pH 7.4, 37°C); Homo sapiens [Catucci 2018]
- 0.0068 s-1 for sulindac sulfide (recombinant His-tagged full-length mutant V257M, pH 7.4, 37°C); Homo sapiens [Bortolussi 2021]
- 0.0075 s-1 for tamoxifen (recombinant His-tagged full-length mutant E158K, pH 7.4, 37°C); Homo sapiens [Bortolussi 2021]
- 0.0075 s-1 for tamoxifen (recombinant mutant E158K, pH 7.4, 37°C); Homo sapiens [Catucci 2018]
- 0.008 s-1 for Benzydamine (recombinant His-tagged truncated mutant E308G, pH 7.4, 37°C); Homo sapiens [Bortolussi 2021]
- 0.0093 s-1 for sulindac sulfide (recombinant His-tagged full-length wild-type enzyme, pH 7.4, 37°C); Homo sapiens [Bortolussi 2021]
- 0.0098 s-1 for tamoxifen (recombinant His-tagged full-length mutant V257M, pH 7.4, 37°C); Homo sapiens [Bortolussi 2021]
- 0.01 s-1 for clomiphene (recombinant mutant E158K, pH 7.4, 37°C); Homo sapiens [Catucci 2018]
- 0.01 s-1 for tamoxifen (recombinant His-tagged truncated mutant E308G, pH 7.4, 37°C); Homo sapiens [Bortolussi 2021]
- 0.01 s-1 for tamoxifen (recombinant mutant V257M, pH 7.4, 37°C); Homo sapiens [Catucci 2018]
- 0.0113 s-1 for tamoxifen (recombinant His-tagged truncated mutant E158K, pH 7.4, 37°C); Homo sapiens [Bortolussi 2021]
- 0.0115 s-1 for sulindac sulfide (recombinant His-tagged truncated mutant E158K, pH 7.4, 37°C); Homo sapiens [Bortolussi 2021]
- 0.0142 s-1 for tamoxifen (recombinant His-tagged truncated mutant V257M, pH 7.4, 37°C); Homo sapiens [Bortolussi 2021]
- 0.0148 s-1 for sulindac sulfide (recombinant His-tagged truncated mutant E308G, pH 7.4, 37°C); Homo sapiens [Bortolussi 2021]
- 0.018 s-1 for Benzydamine (recombinant His-tagged full-length mutant E158K, pH 7.4, 37°C); Homo sapiens [Bortolussi 2021]
- 0.0183 s-1 for sulindac sulfide (recombinant His-tagged truncated mutant V257M, pH 7.4, 37°C); Homo sapiens [Bortolussi 2021]
- 0.0188 s-1 for tamoxifen (recombinant His-tagged full-length wild-type enzyme, pH 7.4, 37°C); Homo sapiens [Bortolussi 2021]
- 0.0188 s-1 for tamoxifen (recombinant wild-type enzyme, pH 7.4, 37°C); Homo sapiens [Catucci 2018]
- 0.0193 s-1 for GSK5182 (recombinant mutant E158K, pH 7.4, 37°C); Homo sapiens [Catucci 2018]
- 0.02 s-1 for GSK5182 (recombinant mutant E308G, pH 7.4, 37°C); Homo sapiens [Catucci 2018]
- 0.023 s-1 for selegiline (pH and temperature not specified in the publication); Homo sapiens [Catucci 2017]
- 0.023 s-1 for thiacetazone (9.5, 37°C, FMO3); Homo sapiens [Francois 2009]
- 0.027 s-1 for sulindac sulfide (recombinant His-tagged truncated wild-type enzyme, pH 7.4, 37°C); Homo sapiens [Bortolussi 2021]
- 0.0272 s-1 for tamoxifen (recombinant His-tagged truncated wild-type enzyme, pH 7.4, 37°C); Homo sapiens [Bortolussi 2021]
- 0.029 s-1 for Benzydamine (recombinant His-tagged truncated mutant E158K, pH 7.4, 37°C); Homo sapiens [Bortolussi 2021]
- 0.034 s-1 for trimethylamine (recombinant wild-type enzyme, pH 8.5); Homo sapiens [Koukouritaki 2007]
- 0.036 s-1 for ethylenethiourea (recombinant wild-type enzyme, pH 8.5); Homo sapiens [Koukouritaki 2007]
- 0.037 s-1 for GSK5182 (recombinant wild-type enzyme, pH 7.4, 37°C); Homo sapiens [Catucci 2018]
- 0.038 s-1 for Methimazole (9.5, 37°C, FMO1); Homo sapiens [Francois 2009]
- 0.042 s-1 for ethylenethiourea (recombinant mutant K416N, pH 8.5); Homo sapiens [Koukouritaki 2007]
- 0.043 s-1 for Methimazole (9.5, 37°C, FMO3); Homo sapiens [Francois 2009]
- 0.044 s-1 for sulindac (recombinant mutant E24D, pH 8.5); Homo sapiens [Koukouritaki 2007]
- 0.047 s-1 for Methimazole (recombinant mutant K416N, pH 8.5); Homo sapiens [Koukouritaki 2007]
- 0.047 s-1 for sulindac (recombinant wild-type enzyme, pH 8.5); Homo sapiens [Koukouritaki 2007]
- 0.048 s-1 for thiacetazone (recombinant EtaA, pH 9.0, 37°C, thiacetazone carbodiimide formation); Mycobacterium tuberculosis [Qian 2006]
- 0.05 s-1 for ethylenethiourea (recombinant mutant E24D, pH 8.5); Homo sapiens [Koukouritaki 2007]
- 0.051 s-1 for Benzydamine (recombinant His-tagged full-length mutant V257M, pH 7.4, 37°C); Homo sapiens [Bortolussi 2021]
- 0.051 s-1 for trimethylamine (recombinant mutant K416N, pH 8.5); Homo sapiens [Koukouritaki 2007]
- 0.052 s-1 for Benzydamine (recombinant His-tagged full-length wild-type enzyme, pH 7.4, 37°C); Homo sapiens [Bortolussi 2021]
- 0.058 s-1 for Benzydamine (recombinant His-tagged truncated mutant V257M, pH 7.4, 37°C); Homo sapiens [Bortolussi 2021]
- 0.06 s-1 for NADPH (pH 8.5, 25°C); Methylophaga aminisulfidivorans [Alfieri 2008]
- 0.065 s-1 for trimethylamine (recombinant mutant E24D, pH 8.5); Homo sapiens [Koukouritaki 2007]
- 0.068 s-1 for sulindac (recombinant mutant K416N, pH 8.5); Homo sapiens [Koukouritaki 2007]
- 0.075 s-1 for Benzydamine (recombinant His-tagged truncated wild-type enzyme, pH 7.4, 37°C); Homo sapiens [Bortolussi 2021]
- 0.085 s-1 for thiacetazone (9.5, 37°C, FMO1); Homo sapiens [Francois 2009]
- 0.085 s-1 for thiacetazone (recombinant EtaA, pH 9.0, 37°C, thiacetazone sulfinic acid formation); Mycobacterium tuberculosis [Qian 2006]
- 0.095 s-1 for GSK5182 (recombinant mutant V257M, pH 7.4, 37°C); Homo sapiens [Catucci 2018]
- 0.1 s-1 for N-methyl-tamoxifen (about, recombinant isozyme FMO3); Homo sapiens [Krueger 2006b]
- 0.124 s-1 for Methimazole (recombinant wild-type enzyme, pH 8.5); Homo sapiens [Koukouritaki 2007]
- 0.15 s-1 for Benzydamine (pH and temperature not specified in the publication); Homo sapiens [Catucci 2017]
- 0.155 s-1 for tozasertib (pH and temperature not specified in the publication); Homo sapiens [Catucci 2017]
- 0.18 s-1 for 10-[(N,N-dimethylaminooctyl)-2-(trifluoromethyl)]phenothiazine (pH 8.5, 37°C, detergent is a minimal detergent, recombinant MBP-FMO3); Homo sapiens [Reddy 2010]
- 0.19 s-1 for 10-[(N,N-dimethylaminooctyl)-2-(trifluoromethyl)]phenothiazine (pH 8.5, 37°C, detergent is CHAPS, recombinant MBP-FMO3); Homo sapiens [Reddy 2010]
- 0.22 s-1 for 10-[(N,N-dimethylaminooctyl)-2-(trifluoromethyl)]phenothiazine (pH 8.5, 37°C, detergent is Triton X-100, recombinant MBP-FMO3); Homo sapiens [Reddy 2010]
- 0.22 s-1 for Methimazole (recombinant mutant E24D, pH 8.5); Homo sapiens [Koukouritaki 2007]
- 0.273 s-1 for tamoxifen (pH and temperature not specified in the publication); Homo sapiens [Catucci 2017]
- 0.31 s-1 for indole (pH 8.0, 25°C, recombinant Y207W); Methylophaga sp. [Loncar 2019]
- 0.33 s-1 for N-methyl-tamoxifen (about, recombinant isozyme FMO1); Homo sapiens [Krueger 2006b]
- 0.42 s-1 for indole (pH 8.0, 25°C, recombinant W319A); Methylophaga sp. [Loncar 2019]
- 0.525 s-1 for Methimazole (9.5, 37°C, FMO2.1); Homo sapiens [Francois 2009]
- 0.55 s-1 for 10-[(N,N-dimethylaminooctyl)-2-(trifluoromethyl)]phenothiazine (pH 8.5, 37°C, detergent is a minimal detergent, commercial recombinant FMO3); Homo sapiens [Reddy 2010]
- 0.64 s-1 for indole (pH 8.0, 25°C, recombinant W319F); Methylophaga sp. [Loncar 2019]
- 0.67 s-1 for 10-[(N,N-dimethylaminooctyl)-2-(trifluoromethyl)]phenothiazine (pH 8.5, 37°C, detergent is CHAPS, commercial recombinant FMO3); Homo sapiens [Reddy 2010]
- 0.67 s-1 for Methimazole (mutant W47F, pH 8.5, 25°C); Methylophaga sp. [Han 2013]
- 0.67 s-1 for Thiourea (at pH 8.0 and 25°C); Corynebacterium glutamicum [Ameria 2015]
- 0.7 s-1 for indole (pH 8.0, 25°C, recombinant C78L); Methylophaga sp. [Loncar 2019]
- 0.7 s-1 for indole (pH 8.5, 25°C); Methylophaga aminisulfidivorans [Alfieri 2008]
- 0.72 s-1 for 10-[(N,N-dimethylaminooctyl)-2-(trifluoromethyl)]phenothiazine (pH 8.5, 37°C, detergent is Triton X-100, commercial recombinant FMO3); Homo sapiens [Reddy 2010]
- 0.79 s-1 for indole (pH 8.0, 25°C, recombinant C78A); Methylophaga sp. [Loncar 2019]
- 0.8 s-1 for indole (pH 8.0, 25°C, recombinant Y207W/W319A); Methylophaga sp. [Loncar 2019]
- 0.805 s-1 for Ethionamide (37°C, isozyme FMO2); Homo sapiens [Henderson 2008]
- 0.805 s-1 for Ethionamide (isozyme FMO2, at pH 9.5 and 37°C); Homo sapiens [Henderson 2008]
- 0.85 s-1 for indole (pH 8.0, 25°C, recombinant wild-type enzyme); Methylophaga sp. [Loncar 2019]
- 0.92 s-1 for NADPH (mutant W47F, pH 8.5, 25°C); Methylophaga sp. [Han 2013]
- 0.93 s-1 for indole (pH 8.0, 25°C, recombinant C78I/Y207W/W319A); Methylophaga sp. [Loncar 2019]
- 0.973 s-1 for Ethionamide (37°C, isozyme FMO3); Homo sapiens [Henderson 2008]
- 1 s-1 for Methimazole (pH 8.5, 25°C); Methylophaga aminisulfidivorans [Alfieri 2008]
- 1.01 s-1 for Ethionamide (37°C, isozyme FMO3); Mus musculus [Henderson 2008]
- 1.02 s-1 for tamoxifen (pH 8.5, 37°C, recombinant wild-type isozyme FMO3); Homo sapiens [Krueger 2006b]
- 1.04 s-1 for indole (pH 8.0, 25°C, recombinant C78V); Methylophaga sp. [Loncar 2019]
- 1.25 s-1 for methyl p-tolyl sulfide (pH 8.5, FMO2); Mus musculus [Siddens 2008]
- 1.25 s-1 for trimethylamine (mutant W47F, pH 8.5, 25°C); Methylophaga sp. [Han 2013]
- 1.28 s-1 for indole (pH 8.0, 25°C, recombinant C78I); Methylophaga sp. [Loncar 2019]
- 1.3 s-1 for Cyclobutanone (at pH 8.0 and 20°C); Rhodococcus jostii [Huang 2017]
- 1.335 s-1 for thiacetazone (9.5, 37°C, FMO2.1); Homo sapiens [Francois 2009]
- 1.5 s-1 for Ethionamide (37°C, isozyme FMO1); Homo sapiens [Henderson 2008]
- 1.5 s-1 for Ethionamide (isozyme FMO1, at pH 9.5 and 37°C); Homo sapiens [Henderson 2008]
- 1.7 s-1 for bicyclo[4.2.0]octan-7-one (at pH 8.0 and 20°C); Rhodococcus jostii [Huang 2017]
- 1.7 s-1 for tamoxifen (pH 8.5, 37°C, recombinant mutant isozyme FMO3 E158K); Homo sapiens [Krueger 2006b]
- 1.8 s-1 for N,N-Dimethylaniline (pH 8.5, 25°C); Methylophaga aminisulfidivorans [Alfieri 2008]
- 1.83 s-1 for cysteamine (at pH 8.0 and 25°C); Corynebacterium glutamicum [Ameria 2015]
- 10 s-1 for methyl p-tolyl sulfide (pH 9.0, 37°C, mutant S195L); Homo sapiens [Krueger 2009]
- 15.2 s-1 for NADPH (pH 9.0, 37°C, mutant S195L); Homo sapiens [Krueger 2009]
- 2 s-1 for NADH (with bicyclo[3.2.0]hept-2-en-6-one as cosubstrate, at pH 8.0 and 20°C); Rhodococcus jostii [Huang 2017]
- 2.6 s-1 for trimethylamine (at pH 8.0 and 25°C); Corynebacterium glutamicum [Ameria 2015]
- 2.7 s-1 for Methimazole (wild-type, pH 8.5, 25°C); Methylophaga sp. [Han 2013]
- 2.7 s-1 for O2 (mutant W47F, pH 8.5, 25°C); Methylophaga sp. [Han 2013]
- 2.8 s-1 for NADPH (with bicyclo[3.2.0]hept-2-en-6-one as cosubstrate, at pH 8.0 and 20°C); Rhodococcus jostii [Huang 2017]
- 2.9 s-1 for methyl p-tolyl sulfide (pH 8.5, FMO1); Mus musculus [Siddens 2008]
- 23.6 s-1 for NADPH (pH 9.0, 37°C, wild-type FMO2.1); Homo sapiens [Krueger 2009]
- 3 s-1 for Nicotine (pH 8.5, 25°C); Methylophaga aminisulfidivorans [Alfieri 2008]
- 3.18 s-1 for tamoxifen (pH 8.5, 37°C, recombinant isozyme FMO1); Homo sapiens [Krueger 2006b]
- 4.52 s-1 for Ethionamide (37°C, isozyme FMO1); Mus musculus [Henderson 2008]
- 4.52 s-1 for Ethionamide (isozyme FMO1, at pH 9.5 and 37°C); Mus musculus [Henderson 2008]
- 42.3 s-1 for methyl p-tolyl sulfide (pH 9.0, 37°C, wild-type FMO2.1); Homo sapiens [Krueger 2009]
- 6.1 s-1 for trimethylamine (pH 8.5, 25°C); Methylophaga aminisulfidivorans [Alfieri 2008]
- 6.1 s-1 for trimethylamine (wild-type, pH 8.5, 25°C); Methylophaga sp. [Han 2013]
- 7.3 s-1 for NADPH (wild-type, pH 8.5, 25°C); Methylophaga sp. [Han 2013]
- 7.7 s-1 for O2 (wild-type, pH 8.5, 25°C); Methylophaga sp. [Han 2013]
- 71.1 s-1 for methyl p-tolyl sulfide (pH 9.0, 37°C, mutant N413K); Homo sapiens [Krueger 2009]
- 9.45 s-1 for Ethionamide (37°C, isozyme FMO2); Mus musculus [Henderson 2008]
- 9.45 s-1 for Ethionamide (isozyme FMO2, at pH 9.5 and 37°C); Mus musculus [Henderson 2008]
- 94.4 s-1 for NADPH (pH 9.0, 37°C, mutant N413K); Homo sapiens [Krueger 2009]

kcat/KM:
- 0.00014 mM-1 s-1 for NADPH (pH 9.0, 37°C, mutant S195L); Homo sapiens [Krueger 2009]
- 0.0022 mM-1 s-1 for methyl p-tolyl sulfide (pH 9.0, 37°C, mutant S195L); Homo sapiens [Krueger 2009]
- 0.0028 mM-1 s-1 for Ethionamide (37°C, isozyme FMO3); Homo sapiens [Henderson 2008]
- 0.0032 mM-1 s-1 for Ethionamide (37°C, isozyme FMO2); Homo sapiens [Henderson 2008]
- 0.0033 mM-1 s-1 for methyl p-tolyl sulfide (pH 9.0, 37°C, wild-type FMO2.1); Homo sapiens [Krueger 2009]
- 0.0033 mM-1 s-1 for thiacetazone (9.5, 37°C, FMO3); Homo sapiens [Francois 2009]
- 0.0035 mM-1 s-1 for Ethionamide (37°C, isozyme FMO2); Mus musculus [Henderson 2008]
- 0.005 mM-1 s-1 for 10-[(N,N-dimethylaminooctyl)-2-(trifluoromethyl)]phenothiazine (pH 8.5, 37°C, detergent is CHAPS, recombinant MBP-FMO3); Homo sapiens [Reddy 2010]
- 0.0057 mM-1 s-1 for 10-[(N,N-dimethylaminooctyl)-2-(trifluoromethyl)]phenothiazine (pH 8.5, 37°C, detergent is a minimal detergent, recombinant MBP-FMO3); Homo sapiens [Reddy 2010]
- 0.0068 mM-1 s-1 for NADPH (pH 9.0, 37°C, wild-type FMO2.1); Homo sapiens [Krueger 2009]
- 0.0088 mM-1 s-1 for Ethionamide (37°C, isozyme FMO3); Mus musculus [Henderson 2008]
- 0.0091 mM-1 s-1 for Methimazole (9.5, 37°C, FMO2.1); Homo sapiens [Francois 2009]
- 0.0132 mM-1 s-1 for thiacetazone (9.5, 37°C, FMO1); Homo sapiens [Francois 2009]
- 0.014 mM-1 s-1 for Ethionamide (37°C, isozyme FMO1); Homo sapiens [Henderson 2008]
- 0.0143 mM-1 s-1 for 10-[(N,N-dimethylaminooctyl)-2-(trifluoromethyl)]phenothiazine (pH 8.5, 37°C, detergent is Triton X-100, recombinant MBP-FMO3); Homo sapiens [Reddy 2010]
- 0.0144 mM-1 s-1 for NADPH (pH 9.0, 37°C, mutant N413K); Homo sapiens [Krueger 2009]
- 0.0149 mM-1 s-1 for methyl p-tolyl sulfide (pH 9.0, 37°C, mutant N413K); Homo sapiens [Krueger 2009]
- 0.015 mM-1 s-1 for Methimazole (9.5, 37°C, FMO3); Homo sapiens [Francois 2009]
- 0.0152 mM-1 s-1 for 10-[(N,N-dimethylaminooctyl)-2-(trifluoromethyl)]phenothiazine (pH 8.5, 37°C, detergent is a minimal detergent, commercial recombinant FMO3); Homo sapiens [Reddy 2010]
- 0.027 mM-1 s-1 for 10-[(N,N-dimethylaminooctyl)-2-(trifluoromethyl)]phenothiazine (pH 8.5, 37°C, detergent is Triton X-100, commercial recombinant FMO3); Homo sapiens [Reddy 2010]
- 0.044 mM-1 s-1 for Benzydamine (recombinant His-tagged truncated mutant E158K, pH 7.4, 37°C); Homo sapiens [Bortolussi 2021]
- 0.044 mM-1 s-1 for Ethionamide (37°C, isozyme FMO1); Mus musculus [Henderson 2008]
- 0.0469 mM-1 s-1 for Methimazole (9.5, 37°C, FMO1); Homo sapiens [Francois 2009]
- 0.087 mM-1 s-1 for Benzydamine (recombinant His-tagged full-length mutant E308G, pH 7.4, 37°C); Homo sapiens [Bortolussi 2021]
- 0.151 mM-1 s-1 for clomiphene (recombinant mutant V257M, pH 7.4, 37°C); Homo sapiens [Catucci 2018]
- 0.202 mM-1 s-1 for Benzydamine (recombinant His-tagged truncated mutant E308G, pH 7.4, 37°C); Homo sapiens [Bortolussi 2021]
- 0.238 mM-1 s-1 for thiacetazone (9.5, 37°C, FMO2.1); Homo sapiens [Francois 2009]
- 0.278 mM-1 s-1 for sulindac sulfide (recombinant His-tagged full-length mutant E158K, pH 7.4, 37°C); Homo sapiens [Bortolussi 2021]
- 0.3 mM-1 s-1 for cysteamine (at pH 8.0 and 25°C); Corynebacterium glutamicum [Ameria 2015]
- 0.304 mM-1 s-1 for Benzydamine (recombinant His-tagged full-length mutant E158K, pH 7.4, 37°C); Homo sapiens [Bortolussi 2021]
- 0.47 mM-1 s-1 for indole (pH 8.0, 25°C, recombinant W319A); Methylophaga sp. [Loncar 2019]
- 0.476 mM-1 s-1 for sulindac sulfide (recombinant His-tagged full-length mutant V257M, pH 7.4, 37°C); Homo sapiens [Bortolussi 2021]
- 0.488 mM-1 s-1 for clomiphene (recombinant mutant E158K, pH 7.4, 37°C); Homo sapiens [Catucci 2018]
- 0.5 mM-1 s-1 for Cyclobutanone (at pH 8.0 and 20°C); Rhodococcus jostii [Huang 2017]
- 0.596 mM-1 s-1 for sulindac sulfide (recombinant His-tagged full-length wild-type enzyme, pH 7.4, 37°C); Homo sapiens [Bortolussi 2021]
- 0.614 mM-1 s-1 for sulindac sulfide (recombinant His-tagged full-length mutant E308G, pH 7.4, 37°C); Homo sapiens [Bortolussi 2021]
- 0.656 mM-1 s-1 for clomiphene (recombinant wild-type enzyme, pH 7.4, 37°C); Homo sapiens [Catucci 2018]
- 0.706 mM-1 s-1 for sulindac sulfide (recombinant His-tagged truncated mutant E158K, pH 7.4, 37°C); Homo sapiens [Bortolussi 2021]
- 0.8 mM-1 s-1 for NADH (with bicyclo[3.2.0]hept-2-en-6-one as cosubstrate, at pH 8.0 and 20°C); Rhodococcus jostii [Huang 2017]
- 0.875 mM-1 s-1 for indole (pH 8.0, 25°C, recombinant C78L); Methylophaga sp. [Loncar 2019]
- 0.946 mM-1 s-1 for clomiphene (recombinant mutant E308G, pH 7.4, 37°C); Homo sapiens [Catucci 2018]
- 1 mM-1 s-1 for Benzydamine (recombinant His-tagged full-length wild-type enzyme, pH 7.4, 37°C); Homo sapiens [Bortolussi 2021]
- 1 mM-1 s-1 for indole (pH 8.0, 25°C, recombinant Y207W/W319A); Methylophaga sp. [Loncar 2019]
- 1 mM-1 s-1 for NADPH (with bicyclo[3.2.0]hept-2-en-6-one as cosubstrate, at pH 8.0 and 20°C); Rhodococcus jostii [Huang 2017]
- 1.163 mM-1 s-1 for indole (pH 8.0, 25°C, recombinant C78I/Y207W/W319A); Methylophaga sp. [Loncar 2019]
- 1.21 mM-1 s-1 for tamoxifen (recombinant His-tagged full-length mutant V257M, pH 7.4, 37°C); Homo sapiens [Bortolussi 2021]
- 1.234 mM-1 s-1 for tamoxifen (recombinant mutant V257M, pH 7.4, 37°C); Homo sapiens [Catucci 2018]
- 1.37 mM-1 s-1 for Benzydamine (recombinant His-tagged full-length mutant V257M, pH 7.4, 37°C); Homo sapiens [Bortolussi 2021]
- 1.415 mM-1 s-1 for Benzydamine (recombinant His-tagged truncated wild-type enzyme, pH 7.4, 37°C); Homo sapiens [Bortolussi 2021]
- 1.437 mM-1 s-1 for sulindac sulfide (recombinant His-tagged truncated mutant E308G, pH 7.4, 37°C); Homo sapiens [Bortolussi 2021]
- 1.5 mM-1 s-1 for indole (pH 8.0, 25°C, recombinant C78V); Methylophaga sp. [Loncar 2019]
- 1.526 mM-1 s-1 for Benzydamine (recombinant His-tagged truncated mutant V257M, pH 7.4, 37°C); Homo sapiens [Bortolussi 2021]
- 1.6 mM-1 s-1 for indole (pH 8.0, 25°C, recombinant C78I); Methylophaga sp. [Loncar 2019]
- 1.6 mM-1 s-1 for indole (pH 8.0, 25°C, recombinant W319F); Methylophaga sp. [Loncar 2019]
- 1.7 mM-1 s-1 for bicyclo[4.2.0]octan-7-one (at pH 8.0 and 20°C); Rhodococcus jostii [Huang 2017]
- 1.75 mM-1 s-1 for Thiourea (at pH 8.0 and 25°C); Corynebacterium glutamicum [Ameria 2015]
- 1.777 mM-1 s-1 for sulindac sulfide (recombinant His-tagged truncated mutant V257M, pH 7.4, 37°C); Homo sapiens [Bortolussi 2021]
- 1.975 mM-1 s-1 for indole (pH 8.0, 25°C, recombinant C78A); Methylophaga sp. [Loncar 2019]
- 16 mM-1 s-1 for Methimazole (wild-type, pH 8.5, 25°C); Methylophaga sp. [Han 2013]
- 18 mM-1 s-1 for Methimazole (mutant W47F, pH 8.5, 25°C); Methylophaga sp. [Han 2013]
- 1800 mM-1 s-1 for NADPH (wild-type, pH 8.5, 25°C); Methylophaga sp. [Han 2013]
- 2 mM-1 s-1 for tamoxifen (recombinant His-tagged truncated mutant V257M, pH 7.4, 37°C); Homo sapiens [Bortolussi 2021]
- 2.125 mM-1 s-1 for indole (pH 8.0, 25°C, recombinant wild-type enzyme); Methylophaga sp. [Loncar 2019]
- 2.13 mM-1 s-1 for sulindac sulfide (recombinant His-tagged truncated wild-type enzyme, pH 7.4, 37°C); Homo sapiens [Bortolussi 2021]
- 2.48 mM-1 s-1 for tamoxifen (recombinant His-tagged full-length mutant E308G, pH 7.4, 37°C); Homo sapiens [Bortolussi 2021]
- 2.52 mM-1 s-1 for tamoxifen (recombinant mutant E308G, pH 7.4, 37°C); Homo sapiens [Catucci 2018]
- 2.935 mM-1 s-1 for GSK5182 (recombinant mutant E308G, pH 7.4, 37°C); Homo sapiens [Catucci 2018]
- 2.94 mM-1 s-1 for tamoxifen (recombinant His-tagged full-length wild-type enzyme, pH 7.4, 37°C); Homo sapiens [Bortolussi 2021]
- 210 mM-1 s-1 for NADPH (mutant W47F, pH 8.5, 25°C); Methylophaga sp. [Han 2013]
- 2300 mM-1 s-1 for trimethylamine (wild-type, pH 8.5, 25°C); Methylophaga sp. [Han 2013]
- 3.1 mM-1 s-1 for indole (pH 8.0, 25°C, recombinant Y207W); Methylophaga sp. [Loncar 2019]
- 3.33 mM-1 s-1 for GSK5182 (recombinant mutant V257M, pH 7.4, 37°C); Homo sapiens [Catucci 2018]
- 3.45 mM-1 s-1 for tamoxifen (recombinant His-tagged truncated mutant E308G, pH 7.4, 37°C); Homo sapiens [Bortolussi 2021]
- 3.77 mM-1 s-1 for GSK5182 (recombinant wild-type enzyme, pH 7.4, 37°C); Homo sapiens [Catucci 2018]
- 4.22 mM-1 s-1 for GSK5182 (recombinant mutant E158K, pH 7.4, 37°C); Homo sapiens [Catucci 2018]
- 4.5 mM-1 s-1 for trimethylamine (at pH 8.0 and 25°C); Corynebacterium glutamicum [Ameria 2015]
- 4.69 mM-1 s-1 for tamoxifen (recombinant His-tagged full-length mutant E158K, pH 7.4, 37°C); Homo sapiens [Bortolussi 2021]
- 4.81 mM-1 s-1 for tamoxifen (recombinant mutant E158K, pH 7.4, 37°C); Homo sapiens [Catucci 2018]
- 4.86 mM-1 s-1 for tamoxifen (recombinant His-tagged truncated wild-type enzyme, pH 7.4, 37°C); Homo sapiens [Bortolussi 2021]
- 410 mM-1 s-1 for O2 (wild-type, pH 8.5, 25°C); Methylophaga sp. [Han 2013]
- 53.19 mM-1 s-1 for tamoxifen (recombinant wild-type enzyme, pH 7.4, 37°C); Homo sapiens [Catucci 2018]
- 60 mM-1 s-1 for O2 (mutant W47F, pH 8.5, 25°C); Methylophaga sp. [Han 2013]
- 8.43 mM-1 s-1 for tamoxifen (recombinant His-tagged truncated mutant E158K, pH 7.4, 37°C); Homo sapiens [Bortolussi 2021]
- 800 mM-1 s-1 for trimethylamine (mutant W47F, pH 8.5, 25°C); Methylophaga sp. [Han 2013]

Specific activity:
- substrate specificities of isozymes, overview; Homo sapiens [Furnes 2005]
- substrate specificity of recombinant wild-type and mutant His6-tagged MBT-fusion-FMO3s, overview; Homo sapiens [Borbas 2006a]
- 0.0000163 µmol/min/mg (male dog liver microsomes, substrate benzydamine); Canis lupus familiaris [Lickteig 2009]
- 0.0000367 µmol/min/mg (female dog liver microsomes, substrate benzydamine); Canis lupus familiaris [Lickteig 2009]
- 0.0015 µmol/min/mg (purified recombinant FMO5, substrate 5-DPT); Mus musculus [Zhang 2007]
- 0.00238 µmol/min/mg (liver microsomes, substrate methimazole); Bos taurus [Aktas 2009]
- 0.00373 µmol/min/mg (liver microsomes, substrate imipramine); Bos taurus [Aktas 2009]
- 0.00375 µmol/min/mg (liver microsomes, substrate chlorpromazine); Bos taurus [Aktas 2009]
- 0.0038 µmol/min/mg (liver microsomes, substrate methimazole); Ovis aries [Demirdoegen 2005]
- 0.0046-0.0073 µmol/min/mg (recombinant wild-type and mutant His6-tagged MBT-fusion-FMO3s); Homo sapiens [Borbas 2006a]
- 0.0061 µmol/min/mg (liver microsomes, substrate methimazole in presence of 0.1% Triton X-100); Ovis aries [Demirdoegen 2005]
- 0.0107 µmol/min/mg (liver microsomes, substrate imipramine); Ovis aries [Demirdoegen 2005]
- 0.012 µmol/min/mg (purified recombinant FMO5, substrate 8-DPT); Mus musculus [Zhang 2007]
- 0.0123 µmol/min/mg (liver microsomes, substrate chlorpromazine); Ovis aries [Demirdoegen 2005]
- 0.018 µmol/min/mg (purified recombinant FMO3, substrate 3-DPT); Mus musculus [Zhang 2007]
- 0.041 µmol/min/mg (purified recombinant FMO3, substrate 5-DPT); Mus musculus [Zhang 2007]
- 0.069 µmol/min/mg (purified recombinant FMO3, substrate 8-DPT); Mus musculus [Zhang 2007]
- 0.122 µmol/min/mg (activity with bupivacaine); Sus scrofa [Wu 2004]
- 0.141 µmol/min/mg (activity with propranolol); Sus scrofa [Wu 2004]
- 0.15 µmol/min/mg (purified enzyme, substrate L-methionine); Rattus norvegicus [Novick 2008]
- 0.176 µmol/min/mg (activity with lidocaine); Sus scrofa [Wu 2004]
- 0.195 µmol/min/mg (purified recombinant FMO1, substrate 3-DPT); Mus musculus [Zhang 2007]
- 0.294 µmol/min/mg (purified recombinant FMO1, substrate 8-DPT); Mus musculus [Zhang 2007]
- 0.407 µmol/min/mg (purified recombinant FMO1, substrate 5-DPT); Mus musculus [Zhang 2007]
- 0.41 µmol/min/mg (thiobenzamide S-oxidase activity, FMO-II); Cavia porcellus [Yamada 1990]
- 0.436 µmol/min/mg (thiobenzamide S-oxidase activity, FMO-I); Cavia porcellus [Yamada 1990]
- 0.52 µmol/min/mg (thiourea); Oryctolagus cuniculus [Tynes 1985a]
- 1.43 µmol/min/mg; Sus scrofa [Ziegler 1978]
- 2.4 µmol/min/mg (thiourea); Mus musculus [Tynes 1985a]
- 6.2 µmol/min/mg (1-methyl-4-phenyl-1,2,3,6-tetrahydropyridine); Sus scrofa [Wu 1995]

Function:
- although maltose-binding-protein-FMO enzymes afford lower rates of turnover than the corresponding commercial recombinant FMOs, both types of FMO show identical substrate dependencies and similar responses to changes in assay conditions. Comparison of commercial recombinant enzymes with recombinant MBP-FMOs expressed in Escherichia coli, overview; Homo sapiens [Reddy 2010]
- chromatin immunoprecipitation assays do not detect recruitment of aryl hydrocarbon receptor or ARNT to Fmo3 regulatory elements after exposure to 3-methylcholanthrene in liver or in Hepa-1 cells. However, in Hepa-1, 3-methylcholanthrene and benzo[a]pyrene , but not 2,3,7,8-tetrachlorodibenzo-p-dioxin, cause recruitment of p53 protein to a p53 response element in the 5'-flanking region of the Fmo3 gene. Although FMO3 mRNA is highly induced by 3-methylcholanthrene or 2,3,7,8-tetrachlorodibenzo-p-dioxin in mouse liver and in Hepa-1 cells, FMO protein levels and FMO catalytic function show only modest elevation; Mus musculus [Celius 2010]
- enzyme hFMO3 structural modeling with NADP-binding domain and FAD-binding domain with bound cofactors, overview; Homo sapiens [Catucci 2018]
- enzyme protein structure homology-modelling using the PDB ID 6SE3 structure as the template; Homo sapiens [Bortolussi 2021]
- enzyme structure and active site structure analysis using the structure with PDB ID 2VQ7, overview; Methylophaga sp. [Loncar 2019]
- heat-induced changes in the secondary structure in the presence and absence of NADP+, overview; Homo sapiens [Kim 2020]
- malfunction (FMO1 malfunction causes taurine deficiency, which is implicated in a number of pathologic conditions, including cardiomyopathy, muscular abnormalities, and renal dysfunction); Homo sapiens, Mus musculus [Veeravalli 2020]
- malfunction (a sidechain at position Gly74 can have interactions with the substrate. Despite being a pre-Pro residue, the phi-psi angles (-130,175°) will also fit non-Glycine residues. Mutation of Cys78 can fill up a cavity in the active site making binding of indole more productive. Tyr207 and Asp317 form part of the entrance to the substrate binding cavity while residues Trp319, Phe397, and Trp400 limit the size of the substrate binding cavity); Methylophaga sp. [Loncar 2019]
- malfunction (enzyme-deficient mice are resistant to age-related changes in glucose homeostasis and maintain the higher glucose tolerance and insulin sensitivity characteristic of young animals); Mus musculus [Scott 2017]
- malfunction (genetic mutations in FMO3 can cause trimethylaminuria (or fish-odor syndrome) as a result of impaired N-oxygenation of food-derived trimethylamine); Homo sapiens [Shimizu 2021, Taniguchi-Takizawa 2021]
- malfunction (mutations in isoform FMO3 are causative of the disorder trimethylaminuria); Homo sapiens [Phillips 2007b]
- malfunction (naturally occurring polymorphic enzyme variants demonstrate differences in rates of turnover of its substrates: xenobiotics including drugs as well as dietary compound); Homo sapiens [Bortolussi 2021]
- malfunction (the hFMO3 gene contains many naturally occuring single SNPs and these mutations can severely affect the activity of the enzyme resulting in lower or abolished activity); Homo sapiens [Kim 2020]
- metabolism (FMOs are involved in Phase I metabolism catalyzing the NADPH-dependent oxygenation of drugs, xenobiotics and endogenous compounds containing a soft nucleophilic heteroatom, typically nitrogen or sulfur, but in some cases also selenium or phosphorous); Homo sapiens [Hai 2009]
- metabolism (flavin-containing monooxygenase (FMO) 3 is a member of a family of NADPH-dependent enzymes that oxygenate a range of highly polarizable soft nucleophilic heteroatom-containing substances. Human liver FMO3 potentially forms a complementary enzyme system to the NADPH-dependent cytochrome P450 enzymes (P450s, EC 1.14.14.1) responsible for drug metabolism); Homo sapiens [Taniguchi-Takizawa 2021]
- metabolism (isoform FMO3 contribute a major part in busulphan metabolic pathway); Mus musculus, Homo sapiens [El-Serafi 2017]
- metabolism (the enzyme is involved in metabolism of the anti-tuberculosis drug ethionamide in lung and liver, overview); Mus musculus, Homo sapiens [Henderson 2008]

References:
[Ziegler 1978] Ziegler, D.M.; Poulsen, L.L. Hepatic microsomal mixed-function amine oxidase (1978), Methods Enzymol., 52, 142-151.
[Tynes 1985a] Tynes, R.E.; Sabourin, P.J.; Hodgson, E. Identification of distinct hepatic and pulmonary forms of microsomal flavin-containing monooxygenase in the mouse and rabbit (1985), Biochem. Biophys. Res. Commun., 126, 1069-1075.
[Yamada 1990] Yamada, H.; Yuno, K.; Oguri, K.; Yoshimura, H. Multiplicity of liver microsomal flavin-containing monooxygenase in the guinea pig: its purification and characterization (1990), Arch. Biochem. Biophys., 280, 305-312.
[Wu 1995] Wu, R.F.; Ichikawa, Y. An essential lysyl residue (Lys208) in the substrate-binding site of porcine FAD-containing monooxygenase (1995), Eur. J. Biochem., 229, 749-753.
[Wu 2004] Wu, R.F.; Liao, C.X.; Tomita, S.; Ichikawa, Y.; Terada, L.S. Porcine FAD-containing monooxygenase metabolizes lidocaine, bupivacaine and propranolol in vitro (2004), Life Sci., 75, 1011-1019.
[Demirdoegen 2005] Demirdoegen, B.C.; Adali, O. Characterization and modulation by drugs of sheep liver microsomal flavin monooxygenase activity (2005), Cell Biochem. Funct., 23, 245-251.
[Qian 2006] Qian, L.; Ortiz de Montellano, P.R. Oxidative activation of thiacetazone by the Mycobacterium tuberculosis flavin monooxygenase EtaA and human FMO1 and FMO3 (2006), Chem. Res. Toxicol., 19, 443-449.
[Furnes 2005] Furnes, B.; Schlenk, D. Extrahepatic metabolism of carbamate and organophosphate thioether compounds by the flavin-containing monooxygenase and cytochrome P450 systems (2005), Drug Metab. Dispos., 33, 214-218.
[Borbas 2006a] Borbas, T.; Zhang, J.; Cerny, M.A.; Liko, I.; Cashman, J.R. Investigation of structure and function of a catalytically efficient variant of the human flavin-containing monooxygenase form 3 (2006), Drug Metab. Dispos., 34, 1995-2002.
[Krueger 2006b] Krueger, S.K.; Vandyke, J.E.; Williams, D.E.; Hines, R.N. The role of flavin-containing monooxygenase (FMO) in the metabolism of tamoxifen and other tertiary amines (2006), Drug Metab. Rev., 38, 139-147.
[Koukouritaki 2007] Koukouritaki, S.B.; Poch, M.T.; Henderson, M.C.; Siddens, L.K.; Krueger, S.K.; VanDyke, J.E.; Williams, D.E.; Pajewski, N.M.; Wang, T.; Hines, R.N. Identification and functional analysis of common human flavin-containing monooxygenase 3 genetic variants (2007), J. Pharmacol. Exp. Ther., 320, 266-273.
[Siddens 2008] Siddens, L.K.; Henderson, M.C.; Vandyke, J.E.; Williams, D.E.; Krueger, S.K. Characterization of mouse flavin-containing monooxygenase transcript levels in lung and liver, and activity of expressed isoforms (2008), Biochem. Pharmacol., 75, 570-579.
[Zhang 2007] Zhang, J.; Cerny, M.A.; Lawson, M.; Mosadeghi, R.; Cashman, J.R. Functional activity of the mouse flavin-containing monooxygenase forms 1, 3, and 5 (2007), J. Biochem. Mol. Toxicol., 21, 206-215.
[Alfieri 2008] Alfieri, A.; Malito, E.; Orru, R.; Fraaije, M.W.; Mattevi, A. Revealing the moonlighting role of NADP in the structure of a flavin-containing monooxygenase (2008), Proc. Natl. Acad. Sci. USA, 105, 6572-6577.
[Novick 2008] Novick, R.M.; Elfarra, A.A. Purification and characterization of flavin-containing monooxygenase isoform 3 from rat kidney microsomes (2008), Drug Metab. Dispos., 36, 2468-2474.
[Francois 2009] Francois, A.A.; Nishida, C.R.; de Montellano, P.R.; Phillips, I.R.; Shephard, E.A. Human flavin-containing monooxygenase 2.1 catalyzes oxygenation of the antitubercular drugs thiacetazone and ethionamide (2009), Drug Metab. Dispos., 37, 178-186.
[Krueger 2009] Krueger, S.K.; Henderson, M.C.; Siddens, L.K.; VanDyke, J.E.; Benninghoff, A.D.; Karplus, P.A.; Furnes, B.; Schlenk, D.; Williams, D.E. Characterization of sulfoxygenation and structural implications of human flavin-containing monooxygenase isoform 2 (FMO2.1) variants S195L and N413K (2009), Drug Metab. Dispos., 37, 1785-1791.
[Lickteig 2009] Lickteig, A.J.; Riley, R.; Melton, R.J.; Reitz, B.A.; Fischer, H.D.; Stevens, J.C. Expression and characterization of functional dog flavin-containing monooxygenase 3 (2009), Drug Metab. Dispos., 37, 1987-1990.
[Hai 2009] Hai, X.; Adams, E.; Hoogmartens, J.; Van Schepdael, A. Enantioselective in-line and off-line CE methods for the kinetic study on cimetidine and its chiral metabolites with reference to flavin-containing monooxygenase genetic isoforms (2009), Electrophoresis, 30, 1248-1257.
[Henderson 2008] Henderson, M.C.; Siddens, L.K.; Morre, J.T.; Krueger, S.K.; Williams, D.E. Metabolism of the anti-tuberculosis drug ethionamide by mouse and human FMO1, FMO2 and FMO3 and mouse and human lung microsomes (2008), Toxicol. Appl. Pharmacol., 233, 420-427.
[Aktas 2009] Aktas, D.; Can Demirdögen, B.; Adali, O. Metabolism of methimazole by bovine liver microsomal flavine monooxygenase: modulation by imipramine and chlorpromazine, comparison with sheep enzyme (2009), Turk. J. Biochem., 34, 44-50.
[Reddy 2010] Reddy, R.R.; Ralph, E.C.; Motika, M.S.; Zhang, J.; Cashman, J.R. Characterization of human flavin-containing monooxygenase (FMO) 3 and FMO5 expressed as maltose-binding protein fusions (2010), Drug Metab. Dispos., 38, 2239-2245.
[Celius 2010] Celius, T.; Pansoy, A.; Matthews, J.; Okey, A.B.; Henderson, M.C.; Krueger, S.K.; Williams, D.E. Flavin-containing monooxygenase-3: induction by 3-methylcholanthrene and complex regulation by xenobiotic chemicals in hepatoma cells and mouse liver (2010), Toxicol. Appl. Pharmacol., 247, 60-69.
[Han 2013] Han, A.; Robinson, R.M.; Badieyan, S.; Ellerbrock, J.; Sobrado, P. Tryptophan-47 in the active site of Methylophaga sp. strain SK1 flavin-monooxygenase is important for hydride transfer (2013), Arch. Biochem. Biophys., 532, 46-53.
[Huang 2017] Huang, L.; Romero, E.; Ressmann, A.; Rudroff, F.; Hollmann, F.; Fraaije, M.; Kara, S. Nicotinamide adenine dinucleotide-dependent redox-neutral convergent cascade for lactonizations with type II flavin-containing monooxygenase (2017), Adv. Synth. Catal., 359, 2142-2148 .
[Catucci 2017] Catucci, G.; Polignano, I.; Cusumano, D.; Medana, C.; Gilardi, G.; Sadeghi, S.J. Identification of human flavin-containing monooxygenase 3 substrates by a colorimetric screening assay (2017), Anal. Biochem., 522, 46-52 .
[Ameria 2015] Ameria, S.P.; Jung, H.S.; Kim, H.S.; Han, S.S.; Kim, H.S.; Lee, J.H. Characterization of a flavin-containing monooxygenase from Corynebacterium glutamicum and its application to production of indigo and indirubin (2015), Biotechnol. Lett., 37, 1637-1644 .
[Phillips 2007b] Phillips, I.R.; Francois, A.A.; Shephard, E.A. The flavin-containing monooxygenases (FMOs) genetic variation and its consequences for the metabolism of therapeutic drugs (2007), Curr. Pharmacogenomics, 5, 292-313 .
[Scott 2017] Scott, F.; Gonzalez Malagon, S.G.; OBrien, B.A.; Fennema, D.; Veeravalli, S.; Coveney, C.R.; Phillips, I.R.; Shephard, E.A. Identification of flavin-containing monooxygenase 5 (FMO5) as a regulator of glucose homeostasis and a potential sensor of gut bacteria (2017), Drug Metab. Dispos., 45, 982-989 .
[El-Serafi 2017] El-Serafi, I.; Terelius, Y.; Abedi-Valugerdi, M.; Naughton, S.; Saghafian, M.; Moshfegh, A.; Mattsson, J.; Potacova, Z.; Hassan, M. Flavin-containing monooxygenase 3 (FMO3) role in busulphan metabolic pathway (2017), PLoS ONE, 12, e0187294 .
[Bortolussi 2021] Bortolussi, S.; Catucci, G.; Gilardi, G.; Sadeghi, S.J. N- and S-oxygenation activity of truncated human flavin-containing monooxygenase 3 and its common polymorphic variants (2021), Arch. Biochem. Biophys., 697, 108663 .
[Catucci 2018] Catucci, G.; Bortolussi, S.; Rampolla, G.; Cusumano, D.; Gilardi, G.; Sadeghi, S.J. Flavin-containing monooxygenase 3 polymorphic variants significantly affect clearance of tamoxifen and clomiphene (2018), Basic Clin. Pharmacol. Toxicol., 123, 687-691 .
[Veeravalli 2020] Veeravalli, S.; Phillips, I.R.; Freire, R.T.; Varshavi, D.; Everett, J.R.; Shephard, E.A. Flavin-containing monooxygenase 1 catalyzes the production of taurine from hypotaurine (2020), Drug Metab. Dispos., 48, 378-385 .
[Shimizu 2021] Shimizu, M.; Uehara, S.; Suemizu, H.; Yamazaki, H. In vivo drug interactions of itopride and trimethylamine mediated by flavin-containing monooxygenase 3 in humanized-liver mice (2021), Drug Metab. Pharmacokinet., 37, 100369 .
[Taniguchi-Takizawa 2021] Taniguchi-Takizawa, T.; Kato, N.; Shimizu, M.; Kume, T.; Yamazaki, H. Different substrate elimination rates of model drugs pH-dependently mediated by flavin-containing monooxygenases and cytochromes P450 in human liver microsomes (2021), Drug Metab. Pharmacokinet., 40, 100412 .
[Loncar 2019] Loncar, N.; van Beek, H.L.; Fraaije, M.W. Structure-based redesign of a self-sufficient flavin-containing monooxygenase towards indigo production (2019), Int. J. Mol. Sci., 20, 6148 .
[Kim 2020] Kim, J.; Lee, H.; Roh, Y.J.; Kim, H.U.; Shin, D.; Kim, S.; Son, J.; Lee, A.; Kim, M.; Park, J.; Hwang, S.Y.; Kim, K.; Lee, Y.K.; Jung, H.S.; Hwang, K.Y.; Lee, B.C. Structural and kinetic insights into flavin-containing monooxygenase and calponin-homology domains in human MICAL3 (2020), IUCrJ, 7, 90-99 .